UMP biosynthesis via de novo pathway in Hapsidospora chrysogena (Acremonium chrysogenum)

Class: Pyrimidine metabolism

Sub-pathway: UMP from orotate
Step 2 of 2: Orotidine 5'-phosphate decarboxylase, gene PYR4, UniProt P14017, EC 4.1.1.23
  orotidine 5'-phosphate + H(+) = UMP + CO2 [RHEA:11596]
